Receptor: Pdgfa
Organism: Mus musculus
Protein name: Platelet-derived growth factor subunit A

Ligands in cell-cell communication lists:
1. Pdap1 (28 kDa heat- and acid-stable phosphoprotein): listed by Yuzwa 2016
2. Sparc (SPARC): listed by OmniPath ligrecextra; inhibition; PMID 9692901, 1311092